WWC1: innate immunity interactions
Curated in InnateDB. Organism: Homo sapiens.

Phosphorylation of WWC1 by PRKCZ (phosphorylation reaction; PRKCZ as enzyme, WWC1 as enzyme target). protein kinase assay, PMID 15081397
WWC1 interacts with PRKCZ (physical association). pull down, PMID 15081397